S-adenosylmethioninamine biosynthesis in Salmonella newport (strain SL254)

Class: Amine and polyamine biosynthesis

Sub-pathway: S-adenosylmethioninamine from S-adenosyl-L-methionine
Step 1 of 1: S-adenosylmethionine decarboxylase proenzyme, gene speD (SNSL254_A0181), UniProt B4SU90, EC 4.1.1.50
  S-adenosyl-L-methionine + H(+) = S-adenosyl 3-(methylsulfanyl)propylamine + CO2 [RHEA:15981]
  Cofactors: pyruvate
  Function: Catalyzes the decarboxylation of S-adenosylmethionine to S-adenosylmethioninamine (dcAdoMet), the propylamine donor required for the synthesis of the polyamines spermine and spermidine from the diamine putrescine.
  Evidence for the pathway: by sequence model
